Reaction class: C1a-C1b:*-N1d:C4a-C1b; C4a-C1b:*-*:C1a+O4a-C1b+O1a
KEGG reaction class RC03107 (atom-type changes at the reaction centre, the different atoms and the matched atoms)

Substrate-product pairs:
Acetaldehyde / Choline

Reactions:
Choline <=> Trimethylamine + Acetaldehyde + H+ (R10285)
